Regulator: LRRC4
Type: protein
Organism: Homo sapiens
Identifier: Q9HBW1
Protein name: Leucine-rich repeat-containing protein 4

Targets:
LRRC4 down-regulates Angiogenesis (phenotype) (indirect). PMID 25526788
LRRC4 up-regulates the activity of DLG4 by binding. PMID 19467332
LRRC4 increases the expression of CDKN1A by transcriptional regulation (indirect). PMID 25526788
LRRC4 increases the expression of CDKN1B by transcriptional regulation (indirect). PMID 25526788
LRRC4 represses the expression of CCND1 by transcriptional regulation (indirect). PMID 25526788
LRRC4 represses the expression of CCNE1 by transcriptional regulation (indirect). PMID 25526788
LRRC4 represses the expression of CDK2 by transcriptional regulation (indirect). PMID 25526788
LRRC4 represses the expression of CDK4 by transcriptional regulation (indirect). PMID 25526788